EC 2.1.1.111: anthranilate N-methyltransferase

Class: Transferases (EC 2.-.-.-) > Transferring one-carbon groups (EC 2.1.-.-) > Methyltransferases (EC 2.1.1.-)
Reaction catalysed:
- anthranilate + S-adenosyl-L-methionine = N-methylanthranilate + S-adenosyl-L-homocysteine + H(+)
Rhea reactions: anthranilate + S-adenosyl-L-methionine = N-methylanthranilate + S-adenosyl-L-homocysteine + H(+) (RHEA:12180)
Comments:
- Involved in the biosynthesis of acridine alkaloids in plant tissues.

Swiss-Prot proteins (1 in 1 organisms):
- Ruta graveolens (Common rue): A9X7L0
